Type: protein
Organism: Homo sapiens

Targets:
- [this protein] up-regulates the activity of Axonemal_Dynein (protein family) by binding. PMID 33347437
- [this protein] up-regulates the activity of DNAH11 by binding. PMID 33347437
- [this protein] up-regulates the activity of DNAH5 by binding. PMID 33347437
- [this protein] up-regulates the activity of ODAD4 by binding. PMID 33347437

Regulator: CFAP53
Identifier: Q96M91
Protein name: Cilia- and flagella-associated protein 53